Organism: Homo sapiens (Human)

Sub-pathway: AMP from adenine
Step 1 of 1: Adenine phosphoribosyltransferase, gene APRT, UniProt P07741, EC 2.4.2.7
  AMP + diphosphate = 5-phospho-alpha-D-ribose 1-diphosphate + adenine [RHEA:16609] PMID:15196008
  Location: Cytoplasm
  Function: Catalyzes a salvage reaction resulting in the formation of AMP, that is energically less costly than de novo synthesis.
  Evidence for the pathway: experimental (PMID:15196008)

Sub-pathway: AMP from adenosine
Step 1 of 1: Adenosine kinase, gene ADK, UniProt P55263, EC 2.7.1.20, 2.7.1.-
  adenosine + ATP => AMP + ADP + H(+) [RHEA:20824] PMID:21963049, PMID:40840445, PMID:6246102, PMID:8577746, PMID:9070863
  N(6)-methyladenosine + ATP => N(6)-methyl-AMP + ADP + H(+) [RHEA:86211] PMID:40840445
  N(6),N(6)-dimethyladenosine + ATP => N(6),N(6)-dimethyl-AMP + ADP + H(+) [RHEA:86215] PMID:40840445
  N(6)-(dimethylallyl)adenosine + ATP => N(6)-(dimethylallyl)adenosine 5'-phosphate + ADP + H(+) [RHEA:86219] PMID:40840445
  N(6)-methyladenosine + ATP => N(6)-methyl-AMP + ADP + H(+) [RHEA:86211] PMID:40840445
  N(6),N(6)-dimethyladenosine + ATP => N(6),N(6)-dimethyl-AMP + ADP + H(+) [RHEA:86215] PMID:40840445
  N(6)-(dimethylallyl)adenosine + ATP => N(6)-(dimethylallyl)adenosine 5'-phosphate + ADP + H(+) [RHEA:86219] PMID:40840445
  N(6)-methyladenosine + ATP => N(6)-methyl-AMP + ADP + H(+) [RHEA:86211] PMID:40840445
  N(6),N(6)-dimethyladenosine + ATP => N(6),N(6)-dimethyl-AMP + ADP + H(+) [RHEA:86215] PMID:40840445
  N(6)-(dimethylallyl)adenosine + ATP => N(6)-(dimethylallyl)adenosine 5'-phosphate + ADP + H(+) [RHEA:86219] PMID:40840445
  Cofactors: Mg(2+)
  Regulation: Activity is inhibited by 5-iodotubercidin and 5'-amino-5'-deoxyadenosine (PubMed:17154503, PubMed:9070863). Also inhibited by 5-(4-(Dimethylamino)phenyl)-6-(6-morpholin- 4-ylpyridin-3-ylethynyl)pyrimidin-4-ylamine, a alkynylpyrimidine class small-molecule (PubMed:17154503).
  Location: Cytoplasm, cytosol. [Isoform 1]: Nucleus. [Isoform 2]: Cytoplasm
  Evidence for the pathway: curator inference (PMID:9070863)

Pathway: AMP biosynthesis via salvage pathway (purine metabolism) in Homo sapiens (Human).
